An enzyme

Name of this enzyme: Transferred to 1.8.1.22
EC 1.8.99.5
Class: Oxidoreductases > Acting on a sulfur group of donors > With unknown physiological acceptors

[Comment]
* Transferred entry: dissimilatory sulfite reductase. Now classified as EC 1.8.1.22, dissimilatory sulfite reductase system.

[History]
* EC 1.8.99.5 created 2015, deleted 2023
